chlorophyll cycle

10 reactions in ModelSEED biochemistry, ordered through shared intermediates.

1. chlorophyllide-a:phytyl-diphosphate phytyltransferase (rxn04161): 2 H+ + Chlorophyllide + Phytyl diphosphate <=> PPi + Chlorophyll a. EC 2.5.1.62
2. chlorophyllide-a,NADPH:oxygen 7(1)-oxidoreductase (hydroxylating) (rxn11737): NADPH + O2 + H+ + Chlorophyllide => H2O + NADP + 7-Hydroxychlorophyllide a. EC 1.13.12.14, 1.14.13.122
3. 7(1)-hydroxychlorophyllide-a,NADPH:oxygen 7(1)-oxidoreductase (rxn11738): NADPH + O2 + H+ + 7-Hydroxychlorophyllide a => 2 H2O + NADP + Chlorophyllide b. EC 1.13.12.14, 1.14.13.122
4. chlorophyllide-b:phytyl-diphosphate phytyltransferase (rxn15937): H+ + Phytyl diphosphate + Chlorophyllide b <=> PPi + Chlorophyll b. EC 2.5.1.-, 2.5.1.62
5. 7(1)-hydroxychlorophyll-a:NAD+ oxidoreductase (rxn15939): NAD + 7(1)-Hydroxychlorophyll a <=> NADH + H+ + Chlorophyll b. EC 1.1.1.294
6. 7(1)-hydroxychlorophyll-a:NADP+ oxidoreductase (rxn15940): NADP + 7(1)-Hydroxychlorophyll a <=> NADPH + H+ + Chlorophyll b. EC 1.1.1.294
7. chlorophyll(ide) b reductase (rxn24369): 7(1)-Hydroxychlorophyll a + NAD-P-OR-NOP <=> H+ + Chlorophyll b + NADH-P-OR-NOP. EC 1.1.1.294
8. 7-hydroxymethyl chlorophyll a reductase (rxn24373): 3 H+ + 7(1)-Hydroxychlorophyll a + 2 Reduced-ferredoxins <=> H2O + Chlorophyll a + 2 Oxidized-ferredoxins. EC 1.17.7.2
9. 71-hydroxychlorophyllide a monooxygenase (rxn40572): NADPH + O2 + H+ + 7-Hydroxychlorophyllide a <=> H2O + NADP + 71-dihydroxychlorophyllide a
10. unnamed reaction (rxn44721): 71-dihydroxychlorophyllide a <=> H2O + Chlorophyllide b

Classes: Chlorophyll a Biosynthesis; Chlorophyll Biosynthesis; Porphyrin Compound Biosynthesis; Cofactor, Prosthetic Group, Electron Carrier, and Vitamin Biosynthesis